One subsystem of Published model mus_musculus, a genome-scale metabolic model of an organism that the file does not name: 2 reactions.
The model file names no subsystems; reactions are grouped by the subsystem or pathway that their identifiers have in BiGG, VMH, KEGG or MetaCyc, so a group may be only a fragment of its pathway.

- 6-Hydroxyhexanoic acid => NADPH + H+ + Adipate semialdehyde in the cytosol. 6-Hydroxyhexanoate:NADP+ oxidoreductase, no gene assigned.
- H2O + N-Cyclohexylformamide => Formate + Cyclohexylamine in the cytosol. rxn04749, no gene assigned.

Subsystem: Caprolactam degradation